Reaction: NADH + acetyl-CoA + (4E)-decenoyl-CoA(4-) + 5 H(+) = (2-trans,6-cis)-dodeca-2,6-dienoyl-CoA + CoA + NAD(+) + H2O
Mass and charge balanced.
Compounds:
- NADH (MNXM10; chebi:57945), C21H27N7O14P2, charge -2, SMILES NC(=O)C1=CN([C@@H]2O[C@H](COP(=O)([O-])OP(=O)([O-])OC[C@H]3O[C@@H](N4C=NC5=C4N=CN=C5N)[C@H](O)[C@@H]3O)[C@@H](O)[C@H]2O)C=CC1
- acetyl-CoA (MNXM1104266; chebi:57288), C23H34N7O17P3S, charge -4, SMILES CC(=O)SCCNC(=O)CCNC(=O)[C@H](O)C(C)(C)COP(=O)([O-])OP(=O)([O-])OC[C@H]1O[C@@H](N2C=NC3=C2N=CN=C3N)[C@H](O)[C@@H]1OP(=O)([O-])[O-]
- (4E)-decenoyl-CoA(4-) (MNXM1105050; chebi:234369), C31H48N7O17P3S, charge -4, SMILES CCCCC/C=C/CCC(=O)SCCNC(=O)CCNC(=O)[C@H](O)C(C)(C)COP(=O)([O-])OP(=O)([O-])OC[C@H]1O[C@@H](N2C=NC3=C2N=CN=C3N)[C@H](O)[C@@H]1OP(=O)([O-])[O-]
- H(+) (MNXM1; mnx:PROTON), H, charge 1, SMILES [H+]
- (2-trans,6-cis)-dodeca-2,6-dienoyl-CoA (MNXM1104257; chebi:28387), C33H54N7O17P3S, charge 0, SMILES CCCCC/C=C\CC/C=C/C(=O)SCCNC(=O)CCNC(=O)[C@H](O)C(C)(C)COP(=O)(O)OP(=O)(O)OC[C@H]1O[C@@H](N2C=NC3=C2N=CN=C3N)[C@H](O)[C@@H]1OP(=O)(O)O
- CoA (MNXM727276; chebi:57287), C21H32N7O16P3S, charge -4, SMILES CC(C)(COP(=O)([O-])OP(=O)([O-])OC[C@H]1O[C@@H](N2C=NC3=C2N=CN=C3N)[C@H](O)[C@@H]1OP(=O)([O-])[O-])[C@@H](O)C(=O)NCCC(=O)NCCS
- NAD(+) (MNXM8; chebi:57540), C21H26N7O14P2, charge -1, SMILES NC(=O)C1=CC=C[N+]([C@@H]2O[C@H](COP(=O)([O-])OP(=O)([O-])OC[C@H]3O[C@@H](N4C=NC5=C4N=CN=C5N)[C@H](O)[C@@H]3O)[C@@H](O)[C@H]2O)=C1
- H2O (WATER; mnx:WATER), H2O, charge 0, SMILES [H]O[H]

The same reaction in each source database:
- BiGG: Acetyl-CoA + H+ + Nicotinamide adenine dinucleotide - reduced + 4-Decenoyl Coenzyme A = Coenzyme A + H2O H2O + Nicotinamide adenine dinucleotide + 2,6-Dodecadienoyl Coenzyme A

Names: Fatty Acid Beta Oxidation (C12:2->C10:1), Mitochondrial; Fatty Acid Beta Oxidation (C12:2->C10:1), Peroxisomal

Source identifiers: BiGG FAOXC122C101m, BiGG FOAXC122C101x
MetaNetX MNXR157328
